# 2-Amino-4-chloro-4-pentenoic acid <=> L-Propargylglycine + Cl- + H+
KEGG reaction R12409

Equation
2-Amino-4-chloro-4-pentenoic acid <=> L-Propargylglycine + Cl- + H+

Compounds
* H+ (C00080, H)
* Cl- (C00698, Cl)
* 2-Amino-4-chloro-4-pentenoic acid (C04075, C5H8ClNO2)
* L-Propargylglycine (C22138, C5H7NO2)

Substrate-product pairs
* 2-Amino-4-chloro-4-pentenoic acid / L-Propargylglycine (RC03539)

Pathways
* Biosynthesis of various other secondary metabolites (map00997)
* Metabolic pathways (map01100)
* Biosynthesis of secondary metabolites (map01110)

Modules
* Ethynylserine biosynthesis, lysine => ethynylserine (M00906)

Enzymes
* (EC 4.5.1.-)

Orthologs
* L-2-amino-4-chloropent-4-enoate dechlorinase/desaturase (besB, K23671)

Comment
* L-2-amino-4-chloropent-4-enoate dechlorinase/desaturase

Cross-references
* RHEA: 59895
